Automatic matches of the figure's words to Homo sapiens gene names (unchecked): MYD88, TLR4, AREG

Caption: Theoretical structure of this triple-hit nALI model as a translational study. There are specific stressors to the alveolar epithelial/endothelial cells (first bubble) and general stressors (second bubble) because of the set-up of the model. The study contains three levels of assessment: receptor, effector, and (lung) function. Toll-like receptor 4 (TLR4), myeloid differentiation primary response gene 88 (MyD88), and nuclear factor-κB (NF-κB) were not assessed in this study but are known to play important roles for migration of macrophages into airways, and transcription of genes for amphiregulin, TGF-β1, and IL-6 synthesis, respectively. The aSMase/ceramide pathway is displayed as the central pro-inflammatory pathway causing impaired lung function as assessed by oxygenation, ventilation, compliance and pulmonary edema. Topical application of S+Imi/PIP2 for suppression of aSMase activity and improved lung function.
Paper: Topical application of phosphatidyl-inositol-3,5-bisphosphate for acute lung injury in neonatal swine. Stefanie Preuß, et al. J Cell Mol Med. 2012 Nov;16(11):2813-2826. PMC4118249, Fig. 9
Pathway figure: Theoretical structure of this triple-hit nALI model as a translational study
